A human disease entry

Genes:
- ALDOA (aldolase, fructose-bisphosphate A)

Pathways:
- Glycolysis / Gluconeogenesis (hsa00010)

Networks:
- Glycogen metabolism (nt06017)

The disease described above: Glycogen storage disease type XII
KEGG disease H01952
Category: Inherited metabolic disorder

Glycogen storage disease type XII (GSD-XII) is an autosomal recessive disorder of glycogen metabolism. GSD-XII is caused by mutations in the ALDOA gene, which encodes the red cell aldolase. The typical presentations are hemolytic anemia, neurologic abnormalities, and myopathy with exercise intolerance.

Parent group:
- Glycogen storage disease
- Muscle glycogen storage disease

Classification:
- Human diseases in ICD-11 classification > 05 Endocrine, nutritional or metabolic diseases > Metabolic disorders > Inborn errors of metabolism > 5C51  Inborn errors of carbohydrate metabolism
- Pathway-based classification of diseases > Carbohydrate metabolism > nt06017  Glycogen metabolism

Cross-references:
- ICD-11: 5C51.3
- MeSH: C562718
- OMIM: 611881

References:
- Kreuder J et al. Brief report: inherited metabolic myopathy and hemolysis due to a mutation in aldolase A. N Engl J Med 334:1100-4 (1996) PMID:8598869
